A biosynthetic gene cluster
Organism: Streptomyces avermitilis (NCBI taxon 33903)
Biosynthetic class: PKS
Locus: AB070940.1
Annotation: completeness unknown, quality questionable.

Genes, in cluster order
- mcmA (BAB69185.1)
- pptA (BAB69186.1): phosphopantheteinyl transferase. predicted role: biosynthetic, additional; domain order ACPS
- simX4_homolog (BAB69187.1): SimX4 homolog
- olmC (BAB69188.1): thioesterase. predicted role: biosynthetic, additional; domain order Thioesterase
- olmRI (BAB69189.1): luxR-family transcriptional regulatory protein. predicted role: regulatory
- olmRII (BAB69190.1): luxR-family transcriptional regulatory protein. predicted role: regulatory
- BAB69191.1: P450-like protein. predicted role: biosynthetic, additional; domains p450
- olmA1 (BAB69192.1): modular polyketide synthase. predicted role: biosynthetic; domain order PKS_KS(Hybrid-KS) - PKS_AT - ACP - PKS_KS(Modular-KS) - PKS_AT - PKS_KR - PKS_PP - PKS_KS(Modular-KS) - PKS_AT - PKS_KR - ACP - PKS_KS(Modular-KS) - PKS_AT - PKS_DH - PKS_ER - PKS_KR - PKS_PP - PKS_Docking_Cterm
- olmA2 (BAB69193.1). predicted role: biosynthetic; domain order PKS_Docking_Nterm - PKS_KS(Modular-KS) - PKS_AT - PKS_KR - ACP - PKS_KS(Modular-KS) - PKS_AT - PKS_KR - ACP - PKS_KS(Modular-KS) - PKS_AT - PKS_DH - PKS_KR - PKS_PP - PKS_Docking_Cterm
- olmA3 (BAB69194.1): modular polyketide synthase. predicted role: biosynthetic; domain order PKS_Docking_Nterm - PKS_KS(Modular-KS) - PKS_AT - PKS_DH - PKS_ER - PKS_KR - PKS_PP - PKS_KS(Modular-KS) - PKS_AT - PKS_DH - PKS_KR - ACP - PKS_Docking_Cterm
- olmA6 (BAB69195.1): modular polyketide synthase. predicted role: biosynthetic; domain order PKS_KS(Modular-KS) - PKS_AT - PKS_KR - ACP - PKS_KS(Modular-KS) - PKS_AT - PKS_KR - ACP - PKS_KS(Modular-KS) - PKS_AT - PKS_KR - ACP - PKS_Docking_Cterm
- olmA7 (BAB69196.1): modular polyketide synthase. predicted role: biosynthetic; domain order PKS_Docking_Nterm - PKS_KS(Modular-KS) - PKS_AT - PKS_KR - PKS_PP - PKS_KS(Modular-KS) - PKS_AT - PKS_DH - PKS_KR - PKS_PP - Thioesterase
- olmB (BAB69197.1): cytochrome P450. predicted role: biosynthetic, additional; domains p450
- olmA5 (BAB69198.1): modular polyketide synthase. predicted role: biosynthetic; domain order PKS_Docking_Nterm - PKS_KS(Modular-KS) - PKS_AT - PKS_DH - PKS_KR - PKS_PP - PKS_Docking_Cterm
- olmA4 (BAB69199.1): modular polyketide synthase. predicted role: biosynthetic; domain order PKS_KS(Modular-KS) - PKS_AT - PKS_DH - PKS_KR - PKS_PP - PKS_KS(Modular-KS) - PKS_AT - PKS_DH - PKS_ER - PKS_KR - ACP - PKS_Docking_Cterm
- BAB69200.1: hypothetical protein
- ccrA (BAB69201.1): crotonyl-CoA reductase. predicted role: biosynthetic, additional; domain order PKS_ER
- hbdA (BAB69202.1): 3-hydroxyacyl-CoA dehydrogenase. predicted role: biosynthetic, additional

References: PMID 11572948

This cluster makes oligomycin (MIBiG BGC0000117).

Compounds
- oligomycin: C45H74O11, 790.5231 Da; SMILES CC[C@H]\1CC[C@@H]2[C@@H]([C@@H]([C@H]([C@@]3(O2)CC[C@H]([C@H](O3)C[C@H](C)O)C)C)OC(=O)/C=C/[C@H]([C@@H]([C@H](C(=O)[C@H]([C@@H]([C@H](C(=O)[C@@]([C@@H]([C@H](C/C=C/C=C1)C)O)(C)O)C)O)C)C)O)C)C; bioactivity: antifungal, cytotoxic; database ids pubchem:5281899